Equation: a cholesterol ester + H2O = cholesterol + a fatty acid + H(+)
Left side:
- a cholesterol ester [cholesteryl ester]: CHEBI:17002; formula C28H45O2R, charge 0; SMILES *C(=O)O[C@H]1CC[C@@]2(C)C(=CC[C@H]3[C@@H]4CC[C@H]([C@H](C)CCCC(C)C)[C@@]4(C)CC[C@@H]32)C1
- H2O [water]: CHEBI:15377; formula H2O, charge 0; SMILES O
Right side:
- cholesterol: CHEBI:16113; formula C27H46O, charge 0; SMILES CC(C)CCC[C@@H](C)[C@H]1CC[C@H]2[C@@H]3CC=C4C[C@@H](O)CC[C@]4(C)[C@H]3CC[C@]12C
- a fatty acid [fatty acid anion]: CHEBI:28868; formula CO2R, charge -1; SMILES *C(=O)[O-]
- H(+) [hydron]: CHEBI:15378; formula H, charge 1; SMILES [H+]
Reaction SMILES (left to right): *C(=O)O[C@H]1CC[C@@]2(C)/C(=C\C[C@@]3([H])[C@]4([H])CC[C@]([H])([C@H](C)CCCC(C)C)[C@@]4(C)CC[C@@]32[H])C1.[H]O[H]>>[H][C@@]12C/C=C3/C[C@@H](O)CC[C@]3(C)[C@@]1([H])CC[C@@]1(C)[C@@]2([H])CC[C@]1([H])[C@H](C)CCCC(C)C.*C(=O)[O-].[H+]
Status: approved, chemically balanced.
Specific form of: a sterol ester + H2O = a sterol + a fatty acid + H(+) (RHEA:10100)
General form of 1 reaction(s):
- cholesteryl (9Z-octadecenoate) + H2O = cholesterol + (9Z)-octadecenoate + H(+) (RHEA:33875)

Enzymes curated in Swiss-Prot (17 proteins, 9 organisms):
- Homo sapiens (Human): CES1 (P23141; physiological direction left-to-right; experimental; PMID:11015575, PMID:16024911, PMID:16971496, PMID:18762277); LIPN (Q5VXI9; physiological direction left-to-right; curator inference; PMID:17562024); NCEH1 (Q6PIU2; physiological direction left-to-right; by similarity); LDAH (Q9H6V9; physiological direction left-to-right; by similarity)
- Mus musculus (Mouse): Lipn (Q3U4B4; physiological direction left-to-right; curator inference; PMID:20598663); Nceh1 (Q8BLF1; physiological direction left-to-right; experimental; PMID:18782767, PMID:20625037); Ldah (Q8BVA5; physiological direction left-to-right; experimental; PMID:24357060); Ces1 (Q8VCC2; physiological direction left-to-right; by similarity)
- Bos taurus (Bovine): NCEH1 (Q1JQE6; physiological direction left-to-right; by similarity)
- Dictyostelium discoideum (Social amoeba): DDB_G0286581 (Q54LL8; physiological direction left-to-right; by similarity)
- Drosophila melanogaster (Fruit fly): sturkopf (Q9W0H3; physiological direction left-to-right; by similarity)
- Gallus gallus (Chicken): LDAH (Q5F477; physiological direction left-to-right; by similarity)
- Macaca fascicularis (Crab-eating macaque) (Cynomolgus monkey): CES1 (O46421; physiological direction left-to-right; by similarity)
- Pongo abelii (Sumatran orangutan) (Pongo pygmaeus abelii): LDAH (Q5R7E8; physiological direction left-to-right; by similarity); NCEH1 (Q5R8Y5; physiological direction left-to-right; by similarity)
- Rattus norvegicus (Rat): Nceh1 (B2GV54; physiological direction left-to-right; by similarity); Ldah (Q5HZX7; physiological direction left-to-right; by similarity)

Literature: PMID:18762277, PMID:16971496

Enzyme classification: EC 3.1.1.13, sterol esterase
Gene Ontology function: GO:0004771 sterol ester esterase activity
Cross-references: KEGG R01462
Rhea entry RHEA:36403.
